Antroquinonol administration in animal preclinical studies for Alzheimer's disease (AD): A new avenue for modifying progression of AD pathophysiology
Antroquinonol administration in animal preclinical studies for Alzheimer's disease (AD): A new avenue for modifying progression of AD pathophysiology. Fernandez Francesca, et al. Brain Behav Immun Health. 2022 May;21:100435. PMC8892093, F6

Summary of the role of Antroquinonol in the context of AD pathophysiology.Antroquinonol administration leads to a decrease of Aβ levels in the brain, which is forms through the cleavage of APP. Briefly, APP can be processed through non-amyloidogenic or amyloidogenic pathways, with the latter being more prominent in AD brains. Cleavage by β-secretase of APP produces sAPPβ and CTFβ (after APP endocytosis). CTFβ is then cut by γ-secretase into Aβ and AICD fragments. Exocytosis of Aβ and sAPPβ back into the extracellular space then occurs. Aβ accumulates, and its oligomerisation, leads to the formation of amyloid plaques in the brain. The non-amyloidogenic pathway consists of APP cleavage by α-secretase; which produces sAPPα, and CTFα, with CTFα being further cleaved by γ-secretase, leading to generation of p3 and AICD fragments. All products part of non-amyloidogenic pathway are non-pathogenic. Antroquinonol can also reduce inflammation in the neurons notably by its action on Nrf2 expression and reduction of NF-kB, TNF-α and IL-1β levels produced by reactive neuroglial cells. Actions of Antroquinonol can therefore lead to reduction of learning and memory impairment, neuronal loss and inflammatory and oxidative responses.

Text mining of the figure suggests these Homo sapiens genes: APP, CDK5, BACE1
Text mining of the figure suggests these Mus musculus genes: App, Cdk5, 106821731, Bace1
